Enzyme: MMP25
Organism: Homo sapiens
Modification: cleavage
Protein name: Matrix metalloproteinase-25

Substrates and sites (the sources may list a subunit or partner of the modifying enzyme):
- MMP2: Asn66 [SIGNOR; PMID 14583471]; Asn109 [SIGNOR; PMID 14583471]